Organism: Chloroflexus aggregans (strain MD-66 / DSM 9485)

Member: Glutamyl-tRNA reductase, gene hemA (Cagg_1288), UniProt B8G817, EC 1.2.1.70
  (S)-4-amino-5-oxopentanoate + tRNA(Glu) + NADP(+) = L-glutamyl-tRNA(Glu) + NADPH + H(+) [RHEA:12344]
  Evidence for the pathway: by sequence model
Member: Glutamate-1-semialdehyde 2,1-aminomutase, gene hemL (Cagg_1293), UniProt B8G822, EC 5.4.3.8
  (S)-4-amino-5-oxopentanoate = 5-aminolevulinate [RHEA:14265]
  Cofactors: pyridoxal 5'-phosphate
  Location: Cytoplasm
  Evidence for the pathway: by sequence model

Pathway: chlorophyll biosynthesis (porphyrin-containing compound metabolism) in Chloroflexus aggregans (strain MD-66 / DSM 9485).
